Organism: Escherichia coli O7:K1 (strain IAI39 / ExPEC)

Sub-pathway: 2-hydroxy-3-oxobutyl phosphate from D-ribulose 5-phosphate
Step 1 of 1: 3,4-dihydroxy-2-butanone 4-phosphate synthase, gene ribB (ECIAI39_3538), UniProt B7NJQ5, EC 4.1.99.12
  D-ribulose 5-phosphate = (2S)-2-hydroxy-3-oxobutyl phosphate + formate + H(+) [RHEA:18457]
  Cofactors: Mg(2+), Mn(2+)
  Function: Catalyzes the conversion of D-ribulose 5-phosphate to formate and 3,4-dihydroxy-2-butanone 4-phosphate.
  Evidence for the pathway: by sequence model

Sub-pathway: 5-amino-6-(D-ribitylamino)uracil from GTP
Step 1 of 4: GTP cyclohydrolase-2, gene ribA (ECIAI39_1618), UniProt B7NVQ1, EC 3.5.4.25
  GTP + 4 H2O = 2,5-diamino-6-hydroxy-4-(5-phosphoribosylamino)-pyrimidine + formate + 2 phosphate + 3 H(+) [RHEA:23704]
  Cofactors: Zn(2+)
  Function: Catalyzes the conversion of GTP to 2,5-diamino-6-ribosylamino-4(3H)-pyrimidinone 5'-phosphate (DARP), formate and pyrophosphate.
  Evidence for the pathway: by sequence model

Sub-pathway: riboflavin from 2-hydroxy-3-oxobutyl phosphate and 5-amino-6-(D-ribitylamino)uracil
Step 1 of 2: 6,7-dimethyl-8-ribityllumazine synthase, gene ribH (ECIAI39_0261), UniProt B7NJ82, EC 2.5.1.78
  (2S)-2-hydroxy-3-oxobutyl phosphate + 5-amino-6-(D-ribitylamino)uracil = 6,7-dimethyl-8-(1-D-ribityl)lumazine + phosphate + 2 H2O + H(+) [RHEA:26152]
  Evidence for the pathway: by sequence model

Pathway: riboflavin biosynthesis (cofactor biosynthesis) in Escherichia coli O7:K1 (strain IAI39 / ExPEC).
